MNXR200237: reaction in the MetaNetX namespace

Reaction: 4 D-mannose (MNXM1364107) + alpha-D-Man-(1->3)-[alpha-D-Man-(1->3)-[alpha-D-Man-(1->6)]-alpha-D-Man-(1->6)]-beta-D-Man-(1->4)-beta-D-GlcNAc (MNXM1368515) = Man9GlcNAc[periplasm] (MNXM1566322) + 4 H2O (WATER)
Mass and charge balanced.
Compounds:
- D-mannose (MNXM1364107; chebi:4208), C6H12O6, charge 0, SMILES OC[C@H]1OC(O)[C@@H](O)[C@@H](O)[C@@H]1O
- alpha-D-Man-(1->3)-[alpha-D-Man-(1->3)-[alpha-D-Man-(1->6)]-alpha-D-Man-(1->6)]-beta-D-Man-(1->4)-beta-D-GlcNAc (MNXM1368515; chebi:91280), C38H65NO31, charge 0, SMILES CC(=O)N[C@@H]1[C@@H](O)[C@H](O[C@@H]2O[C@H](CO[C@H]3O[C@H](CO[C@H]4O[C@H](CO)[C@@H](O)[C@H](O)[C@@H]4O)[C@@H](O)[C@H](O[C@H]4O[C@H](CO)[C@@H](O)[C@H](O)[C@@H]4O)[C@@H]3O)[C@@H](O)[C@H](O[C@H]3O[C@H](CO)[C@@H](O)[C@H](O)[C@@H]3O)[C@@H]2O)[C@@H](CO)O[C@H]1O
- Man9GlcNAc[periplasm] (MNXM1566322; metacycM:CPD-26285), C62H105NO51, charge 0, SMILES CC(=O)N[C@@H]1[C@@H](O)[C@H](O[C@@H]2O[C@H](CO[C@H]3O[C@H](CO[C@H]4O[C@H](CO)[C@@H](O)[C@H](O)[C@@H]4O[C@H]4O[C@H](CO)[C@@H](O)[C@H](O)[C@@H]4O)[C@@H](O)[C@H](O[C@H]4O[C@H](CO)[C@@H](O)[C@H](O)[C@@H]4O[C@H]4O[C@H](CO)[C@@H](O)[C@H](O)[C@@H]4O)[C@@H]3O)[C@@H](O)[C@H](O[C@H]3O[C@H](CO)[C@@H](O)[C@H](O)[C@@H]3O[C@H]3O[C@H](CO)[C@@H](O)[C@H](O)[C@@H]3O[C@H]3O[C@H](CO)[C@@H](O)[C@H](O)[C@@H]3O)[C@@H]2O)[C@@H](CO)O[C@H]1O
- H2O (WATER; mnx:WATER), H2O, charge 0, SMILES [H]O[H]
EC numbers: 3.2.1

The same reaction in each source database:
- MetaCyc RXN-23730: Man9GlcNAc[periplasm] + 4 H2O => Man5GlcNAc + 4 D-mannopyranose
